hsa-miR-4637
Homo sapiens, miRTarBase

Content: experimentally tested microRNA to target interactions; genes are those of the organism named

Weak evidence from HITS-CLIP, PMID 19536157 (3):
SCD5 EIF5A2 WDR82P1

Weak evidence from HITS-CLIP, PMID 23313552 (3):
- LONRF3 (LON peptidase N-terminal domain and ring finger 3)
- RNF115 (ring finger protein 115)
- SAR1B (secretion associated Ras related GTPase 1B)

Weak evidence from HITS-CLIP, PMID 23824327 (4):
TAS2R30 CD84 GPC5 MUTYH

Weak evidence from PAR-CLIP, PMID 20371350 (2):
- XKR4 (XK related 4)
- SWAP70 (switching B cell complex subunit SWAP70)

Weak evidence from PAR-CLIP, PMID 21572407 (3):
- AKIRIN2 (akirin 2)
- CCNG1 (cyclin G1)
- STRN (striatin)

Weak evidence from PAR-CLIP, PMID 22012620 (2):
- SGTB (small glutamine rich tetratricopeptide repeat co-chaperone beta)
- WT1 (WT1 transcription factor)

Weak evidence from PAR-CLIP, PMID 22100165 (1):
- PCNX1 (pecanex 1)

Weak evidence from PAR-CLIP, PMID 22291592 (1):
- DDR2 (discoidin domain receptor tyrosine kinase 2)

Weak evidence from PAR-CLIP, PMID 23446348 (2):
AMER1, CTC1

Weak evidence from PAR-CLIP, PMID 23592263 (3):
CCDC9B, THBS1, ZBTB34

Weak evidence from PAR-CLIP, PMID 26701625 (1):
RTL8C
